Gluconeogenesis in Ureaplasma parvum serovar 3 (strain ATCC 27815 / 27 / NCTC 11736)

Class: Carbohydrate biosynthesis

Member: Triosephosphate isomerase, gene tpiA (UPA3_0188), UniProt B1AIG9, EC 5.3.1.1
  D-glyceraldehyde 3-phosphate = dihydroxyacetone phosphate [RHEA:18585]
  Location: Cytoplasm
  Function: Involved in the gluconeogenesis. Catalyzes stereospecifically the conversion of dihydroxyacetone phosphate (DHAP) to D-glyceraldehyde-3-phosphate (G3P).
  Evidence for the pathway: by sequence model
